EC 2.5.1.19: 3-phosphoshikimate 1-carboxyvinyltransferase (BRENDA) (part 7 of 9)
Reaction: phosphoenolpyruvate + 3-phosphoshikimate = phosphate + 5-O-(1-carboxyvinyl)-3-phosphoshikimate

Subunits:
- * 45000, wild-type and mutant enzyme, SDS-PAGE; Escherichia coli [He 2003]
- x * 43350, calculated; Bacillus cereus [Tian 2012b]
- x * 44300, SDS-PAGE; Thermotoga maritima [Wang 2019]
- x * 45000, SDS-PAGE; Alcanivorax sp., Acremonium sp., uncultured soil bacterium [Zhang 2014, Liu 2018a, Yi 2018]
- x * 45954, calculated from amino acid sequence; Alcanivorax sp. [Zhang 2014]
- x * 46020, calculated; Halothermothrix orenii [Tian 2012a]
- x * 46425, deduced from nucleotide sequence; Mycobacterium tuberculosis [Oliveira 2003]
- x * 46458, electrospray ionization mass spectrometry; Mycobacterium tuberculosis [Oliveira 2003]
- x * 46500, calculated from amino acid sequence; Thermotoga maritima [Wang 2019]
- x * 46960, calculated; Pseudomonas fluorescens [Zhou 2012]
- x * 47000, SDS-PAGE; Rahnella aquatilis, Janibacter sp., Sinorhizobium fredii [Peng 2012, Yi 2016, Wang 2014]
- x * 50000, SDS-PAGE; Pseudomonas aeruginosa [Vaithanomsat 2007a]
- x * 54600, cylculated from sequence; Dunaliella salina [Yi 2007]
- x * 55330, calculated from amino acid sequence; Strobilanthes cusia [Yu 2019]
- x * 55600, calculation from sequence; Camptotheca acuminata [Gong 2006]
- x * 70000, His-tagged enzyme, SDS-PAGE; Strobilanthes cusia [Yu 2019]
- x * about 90000, SDS-PAGE; Populus trichocarpa [Xie 2018]
- dimer (2 * 49000, SDS-PAGE); Arthrospira platensis [Forlani 2001]
- homodimer; Synechococcus sp., Synechocystis sp., Calothrix sp., Lyngbya sp., Oscillatoria sp., Gloeothece sp., Fischerella muscicola, Arthrospira sp., Coleofasciculus chthonoplastes, Leptolyngbya boryana, Scytonema hofmannii, Tolypothrix sp., Limnospira fusiformis, Fischerella thermalis, Stanieria sp. PCC 7301, Cylindrospermum licheniforme, Cylindrospermum majus PCC 7604 [Forlani 2015]
- homodimer (2 * 42400, calculated from amino acid sequence); Synechococcus sp. [Forlani 2015]
- homodimer (2 * 45300, calculated from amino acid sequence); Gloeobacter violaceus [Forlani 2015]
- homodimer (2 * 47000, calculated from amino acid sequence); Synechocystis sp. [Forlani 2015]
- homodimer (2 * 47300, calculated from amino acid sequence); Synechococcus sp. [Forlani 2015]
- homodimer (2 * 47500, calculated from amino acid sequence); Synechococcus elongatus, Chroococcidiopsis thermalis, Oscillatoria sp., Nostoc sp., Rivularia sp. PCC 7116 [Forlani 2015]
- homodimer (2 * 47600, calculated from amino acid sequence); Microcystis aeruginosa [Forlani 2015]
- monomer; Pisum sativum, Klebsiella pneumoniae [Lewendon 1987]
- monomer (1 * 36600, calculated from amino acid sequence); Nostoc sp. [Forlani 2015]
- monomer (1 * 36700, calculated from amino acid sequence); Nostoc sp. [Forlani 2015]
- monomer (1 * 38000, calculated from amino acid sequence); Desmonostoc muscorum [Forlani 2015]
- monomer (1 * 41500, calculated from amino acid sequence); Nostoc sp. [Forlani 2015]
- monomer (1 * 42500, wild-type enzyme, SDS-PAGE); Klebsiella pneumoniae [Sost 1984]
- monomer (1 * 42900, glyphosate-resistant enzyme, SDS-PAGE); Klebsiella pneumoniae [Sost 1984, Steinrücken 1984a]
- monomer (1 * 46112, deduced from nucleotide sequence); Escherichia coli [Coggins 1987]
- monomer (1 * 46500, calculated from amino acid sequence); Nostoc sp. [Forlani 2015]
- monomer (1 * 46600, calculated from amino acid sequence); Calothrix sp. [Forlani 2015]
- monomer (1 * 46700, calculated from amino acid sequence); Nostoc sp., Nostoc punctiforme [Forlani 2015]
- monomer (1 * 49000); Escherichia coli [Lewendon 1987, Lewendon 1983]
- monomer (1 * 50000, SDS-PAGE); Pisum sativum [Mousdale 1984]
- monomer (1 * 50600-51900, 3 isozymes, SDS-PAGE); Sorghum bicolor [Ream 1988]
- monomer (1 * 53600, isoenzyme II, SDS-PAGE); Zea mays [Forlani 1994]
- monomer (1 * 54900, isoenzyme I, SDS-PAGE); Zea mays [Forlani 1994]
- monomer (SDS-PAGE); Trichormus variabilis [Powell 1992]

Molecular weight:
- 100200 Da (calculated from amino acid sequence); Synechococcus elongatus [Forlani 2015]
- 100500 Da (calculated from amino acid sequence); Arthrospira sp. [Forlani 2015]
- 105500 Da (calculated from amino acid sequence); Arthrospira sp., Cylindrospermum majus PCC 7604 [Forlani 2015]
- 110700 Da (calculated from amino acid sequence); Synechococcus sp. [Forlani 2015]
- 111200 Da (calculated from amino acid sequence); Limnospira fusiformis [Forlani 2015]
- 159000 Da (multifunctional enzyme called arom); Euglena gracilis [Reinbothe 1994]
- 20400 Da (C-terminal fragment (from Thr296) expressed in pKEB12, Western blot); Pseudomonas fluorescens [Dun 2007]
- 290000 Da (aromatic multifunctional enzyme protein, sedimentation equilibrium analysis); Neurospora crassa [Gaertner 1972]
- 32400 Da (gel filtration); Klebsiella pneumoniae [Steinrücken 1984a]
- 36600 Da; Nostoc sp. [Forlani 2015]
- 36700 Da; Nostoc sp. [Forlani 2015]
- 38000 Da (calculated from amino acid sequence); Desmonostoc muscorum [Forlani 2015]
- 41500 Da; Nostoc sp. [Forlani 2015]
- 42000 Da (gel filtration); Escherichia coli [Lewendon 1987, Duncan 1984]
- 42400 Da; Synechococcus sp. [Forlani 2015]
- 42500 Da (1 * 42500, wild-type enzyme, SDS-PAGE); Klebsiella pneumoniae [Sost 1984]
- 42900 Da (1 * 42900, glyphosate-resistant enzyme, SDS-PAGE); Klebsiella pneumoniae [Sost 1984, Steinrücken 1984a]
- 43350 Da (x * 43350, calculated); Bacillus cereus [Tian 2012b]
- 44000 Da (SDS-PAGE); Escherichia coli [Haghani 2008]
- 44000 Da (gel filtration); Pisum sativum [Mousdale 1984]
- 45000 Da (* 45000, wild-type and mutant enzyme, SDS-PAGE); Escherichia coli [He 2003]
- 45000 Da (x * 45000, SDS-PAGE); Alcanivorax sp. [Zhang 2014]
- 45300 Da; Gloeobacter violaceus [Forlani 2015]
- 46000 Da (wild-type and mutant N130S, SDS-PAGE on bacterial extracts); Pseudomonas stutzeri [Liang 2008]
- 46020 Da (x * 46020, calculated); Halothermothrix orenii [Tian 2012a]
- 46110 Da (calculated from polypeptide sequence of aroA gene product); Escherichia coli [Lewendon 1987]
- 46112 Da (1 * 46112, deduced from nucleotide sequence); Escherichia coli [Coggins 1987]
- 46425 Da (x * 46425, deduced from nucleotide sequence); Mycobacterium tuberculosis [Oliveira 2003]
- 46430 Da (by ESI-MS); Mycobacterium tuberculosis [Marques 2008]
- 46430 Da (deduced from primary structure); Mycobacterium tuberculosis [Marques 2008]
- 46458 Da (x * 46458, electrospray ionization mass spectrometry); Mycobacterium tuberculosis [Oliveira 2003]
- 46500 Da; Nostoc sp. [Forlani 2015]
- 46600 Da; Calothrix sp. [Forlani 2015]
- 46700 Da; Nostoc sp., Nostoc punctiforme [Forlani 2015]
- 46960 Da (x * 46960, calculated); Pseudomonas fluorescens [Zhou 2012]
- 47000 Da; Synechocystis sp. [Forlani 2015]
- 47000 Da (full-length protein, Western blot analyses); Pseudomonas fluorescens [Dun 2007]
- 47000 Da (x * 47000, SDS-PAGE); Rahnella aquatilis, Janibacter sp., Sinorhizobium fredii [Peng 2012, Yi 2016, Wang 2014]
- 47100 Da (calculated from amino acid sequence); Calothrix sp. [Forlani 2015]
- 47300 Da; Synechococcus sp. [Forlani 2015]
- 47500 Da; Synechococcus elongatus, Chroococcidiopsis thermalis, Oscillatoria sp., Nostoc sp., Rivularia sp. PCC 7116 [Forlani 2015]
- 47600 Da; Microcystis aeruginosa [Forlani 2015]
- 48000 Da (mixture of monomers and dimers in the absence of NH4Cl, only monomers in the presence of NH4Cl, gel filtration); Bacillus subtilis [Majumder 1995]
- 49000 Da (1 * 49000); Escherichia coli [Lewendon 1987, Lewendon 1983]
- 49000 Da (2 * 49000, SDS-PAGE); Arthrospira platensis [Forlani 2001]
- 50000 Da (1 * 50000, SDS-PAGE); Pisum sativum [Mousdale 1984]
- 50000 Da (wild-type and mutants, SDS-PAGE after induced overexpression in Escherichia coli); Pseudomonas aeruginosa [Vaithanomsat 2007b]
- 50000 Da (x * 50000, SDS-PAGE); Pseudomonas aeruginosa [Vaithanomsat 2007a]
- 53600 Da (1 * 53600, isoenzyme II, SDS-PAGE); Zea mays [Forlani 1994]
- 54040 Da (deduced from primary sequence); Pseudomonas aeruginosa [Vaithanomsat 2007b]
- 54600 Da (deduced from primary structure, 514 amino acids); Dunaliella salina [Yi 2007]
- 54900 Da (1 * 54900, isoenzyme I, SDS-PAGE); Zea mays [Forlani 1994]
- 55000 Da (gel filtration); Escherichia coli [Lewendon 1987, Lewendon 1983]
- 55600 Da (x * 55600, calculation from sequence); Camptotheca acuminata [Gong 2006]
- 57000 Da (gel filtration); Sorghum bicolor [Ream 1988]
- 58100 Da (isoenzyme II, gel filtration); Zea mays [Forlani 1994]
- 58700 Da (isoenzyme I, gel filtration); Zea mays [Forlani 1994]
- 59000 Da (monofunctional enzyme); Euglena gracilis [Reinbothe 1994]
- 73000 Da (overexpressed mature protein (47000 Da) with GST tag (26000 Da)); Dunaliella salina [Yi 2007]
- 79800 Da (calculated from amino acid sequence); Microcystis aeruginosa [Forlani 2015]
- 80100 Da (calculated from amino acid sequence); Synechococcus sp. [Forlani 2015]
- 81400 Da (calculated from amino acid sequence); Arthrospira sp. [Forlani 2015]
- 82100 Da (calculated from amino acid sequence); Arthrospira sp. [Forlani 2015]
- 82800 Da (calculated from amino acid sequence); Lyngbya sp. [Forlani 2015]
- 83000 Da (calculated from amino acid sequence); Gloeobacter violaceus, Oscillatoria sp. [Forlani 2015]
- 83700 Da (calculated from amino acid sequence); Nostoc sp. [Forlani 2015]
- 84300 Da (calculated from amino acid sequence); Arthrospira sp. [Forlani 2015]
- 84700 Da (calculated from amino acid sequence); Oscillatoria sp. [Forlani 2015]
- 84800 Da (calculated from amino acid sequence); Cylindrospermum licheniforme [Forlani 2015]
- 85200 Da (calculated from amino acid sequence); Synechococcus sp. [Forlani 2015]
- 85600 Da (calculated from amino acid sequence); Fischerella thermalis [Forlani 2015]
- 86600 Da (calculated from amino acid sequence); Rivularia sp. PCC 7116 [Forlani 2015]
- 86700 Da (calculated from amino acid sequence); Scytonema hofmannii [Forlani 2015]
- 87200 Da (calculated from amino acid sequence); Leptolyngbya boryana [Forlani 2015]
- 87400 Da (calculated from amino acid sequence); Calothrix sp. [Forlani 2015]
- 88300 Da (calculated from amino acid sequence); Tolypothrix sp. [Forlani 2015]
- 89000 Da (calculated from amino acid sequence); Synechocystis sp. [Forlani 2015]
- 91000 Da (gel filtration); Arthrospira platensis [Forlani 2001]
- 91400 Da (calculated from amino acid sequence); Arthrospira sp. [Forlani 2015]
- 91500 Da (calculated from amino acid sequence); Stanieria sp. PCC 7301 [Forlani 2015]
- 92200 Da (calculated from amino acid sequence); Synechocystis sp. [Forlani 2015]
- 92500 Da (calculated from amino acid sequence); Oscillatoria sp. [Forlani 2015]
- 93800 Da (calculated from amino acid sequence); Chroococcidiopsis thermalis [Forlani 2015]
- 95400 Da (calculated from amino acid sequence); Synechococcus elongatus [Forlani 2015]
- 98000 Da (calculated from amino acid sequence); Gloeothece sp. [Forlani 2015]
- 99100 Da (calculated from amino acid sequence); Fischerella muscicola [Forlani 2015]
- 99300 Da (calculated from amino acid sequence); Coleofasciculus chthonoplastes [Forlani 2015]

pH optimum:
- pI: 4.1, glyphosate-resistant enzyme; Klebsiella pneumoniae [Sost 1984]
- pI: 4.6, wild-type enzyme; Klebsiella pneumoniae [Sost 1984, Steinrücken 1984a]
- 5.4 (wild-type enzyme, 2 maxima at pH 5.4 and pH 7.0); Klebsiella pneumoniae [Sost 1984]
- 5.6 (phosphate + 5-enolpyruvylshikimate 3-phosphate, 2 maxima at pH 5.6 and pH 7.6); Klebsiella pneumoniae [Steinrücken 1984a]
- 6 (glyphosate-resistant enzyme, 2 maxima at pH 6 and pH 7.3); Klebsiella pneumoniae [Sost 1984]
- 7; Alcanivorax sp., Acremonium sp. [Zhang 2014, Liu 2018a]
- 7 (H385N mutant enzyme); Escherichia coli [Shuttleworth 1996]
- 7 (assay at); Escherichia coli, Salmonella enterica subsp. enterica serovar Typhimurium, Staphylococcus aureus, Pseudomonas stutzeri [Priestman 2005a, He 2003, Priestman 2005b, Li 2009]
- 7 (wild-type enzyme, 2 maxima at pH 5.4 and pH 7.0); Klebsiella pneumoniae [Sost 1984]
- 7-7.2 (50% of maximal activity between pH 6.2 and pH 8.5); Nicotiana sylvestris [Rubin 1984]
- 7.3 (glyphosate-resistant enzyme, 2 maxima at pH 6 and pH 7.3); Klebsiella pneumoniae [Sost 1984]
- 7.4 (Tris-HCl buffer preferred); Sorghum bicolor [Ream 1988]
- 7.4-7.5 (isoenzymes I and II); Zea mays [Forlani 1994]
- 7.5 (assay at); Escherichia coli [Berti 2009, Funke 2009]
- 7.6 (phosphate + 5-enolpyruvylshikimate 3-phosphate, 2 maxima, at pH 5.6 and pH 7.6); Klebsiella pneumoniae [Steinrücken 1984a]
- 7.8 (wild-type enzyme); Escherichia coli [Shuttleworth 1996]
- 8; Isoptericola variabilis, Sinorhizobium fredii, Thermotoga maritima [Yi 2015, Wang 2014, Wang 2019]

pH range:
- 5-8.5 (approx. half-maximal activity at pH 5.0 and 8.5); Klebsiella pneumoniae [Steinrücken 1984a]
- 5-9 (the enzyme activity is maintained at a pH range of 5.0-9.0, but lost abruptly at pH below 5.0 and above 9.0); Thermotoga maritima [Wang 2019]
- 5.5-8 (more than 80% of the activity is retained between pH 5.5 and pH 8.0); Alcanivorax sp. [Zhang 2014]
- 5.5-8.7 (approx. half-maximal activity at pH 5.5 and 8.7, phosphate + 5-enolpyruvylshikimate 3-phosphate); Klebsiella pneumoniae [Steinrücken 1984a]
- 5.6-8.4 (H385N mutantt enzyme); Escherichia coli [Shuttleworth 1996]
- 6-10; Isoptericola variabilis [Yi 2015]
- 6-8.4 (wild-type enzyme); Escherichia coli [Shuttleworth 1996]
- 6-9 (more than 40% activity between pH 6.0 and 9.0); Sinorhizobium fredii [Wang 2014]
- 6.2-8.5 (approx. half-maximal activity at pH 6.2 and 8.5); Nicotiana sylvestris [Rubin 1984]
- 6.5-8.5 (approx. half-maximal activity at pH 6.5 and 8.5); Sorghum bicolor [Ream 1988]

Temperature optimum:
- 20 °C (assay at); Escherichia coli [Priestman 2005a]
- 25 °C (assay at); Escherichia coli, Neurospora crassa, Pisum sativum, Trichormus variabilis, Pseudomonas stutzeri [Lewendon 1987, Lewendon 1983, Duncan 1984, Huynh 1987, Huynh 1992, Huynh 1991, Powell 1992, Berti 2009, Li 2009]
- 30 °C; Isoptericola variabilis, Acremonium sp. [Yi 2015, Liu 2018a]
- 30 °C (assay at); Escherichia coli, Klebsiella pneumoniae, Sorghum bicolor, Salmonella enterica subsp. enterica serovar Typhimurium [Gruys 1992, Sost 1984, Steinrücken 1984a, Steinrücken 1984b, Ream 1988, He 2003]
- 50 °C; Alcanivorax sp., Sinorhizobium fredii [Zhang 2014, Wang 2014]
- 55 °C (isoenzymes I and II); Zea mays [Forlani 1994]
- 60 °C (wild-type enzyme); Klebsiella pneumoniae [Sost 1984, Steinrücken 1984a]
- 80 °C; Thermotoga maritima [Wang 2019]

Temperature range:
- 20-60 °C; Isoptericola variabilis [Yi 2015]
- 40-60 °C (more than 40% activity between 40 and 60°C); Sinorhizobium fredii [Wang 2014]
- 45-62 °C (approx. half-maximal activity at 45°C and 62°C); Klebsiella pneumoniae [Steinrücken 1984a]
- 60 °C (the enzyme retains 20% of its activity at 0°C and 60°C, respectively, and shows about 45% activity at 20°C and about 90% at 40°C); Alcanivorax sp. [Zhang 2014]

pI:
- 7.6 (calculated from amino acid sequence); Strobilanthes cusia [Yu 2019]
- 8.22 (calculated from sequence); Camptotheca acuminata [Gong 2006]

pH stability:
- 4-8 (the enzyme is stable from pH 4.0 to 8.0 with more than 60% activity remaining after 1 h incubation); Thermotoga maritima [Wang 2019]
- 5-9 (the enzyme is stable over a broad range of pH 5.0-9.0, especially at pH 7.5, with more than 80% activity after 1 h incubation); Sinorhizobium fredii [Wang 2014]

Thermal stability:
- 30-60 °C (the enzyme has half-lives of 346, 131, 39 and 12 min at 30, 40, 50 and 60°C, respectively); Sinorhizobium fredii [Wang 2014]
- 30-90 °C (the half-lives of the enzyme at 30, 50, 70 and 90°C are 630, 138, 24 and 9 min, respectively); Thermotoga maritima [Wang 2019]
- 40 °C (rapid inactivation above, glyphosate resistant enzyme); Klebsiella pneumoniae [Sost 1984]
- 45 °C (isoenzyme I, 50% loss of activity after 20 min, isoenzyme II, 50% loss of activity after 60 min); Zea mays [Forlani 1994]
- 60 °C (rapid inactivation above); Klebsiella pneumoniae [Steinrücken 1984a]

Stability:
- complete unfolding of the protein at 2.5 M guanidine hydrochloride at pH 7.8 (midpoint guanidine hydrochloride concentration of unfolding: 0.8 +/-0.1 M), enhanced flexibility, lower stability and increased proteolysis of mutants A183T and G96A/A183T compared to wild-type and mutant G96A as revealed by susceptibility to proteolytic digestion with trypsin, thermolysin, pronase (25°C for various time intervals), unfolding profiles (intrinsic tryptophan fluorescence measurements at 340 nm) after treatment with guanidine hydrochloride (30 min at 25°C) and dynamic quenching with acrylamide or not, and secondary structure determination by circular dichroism spectroscopy; Escherichia coli [Haghani 2008]
- dithiothreitol reverses aggregation which sometimes occurs after storage at -20°C; Escherichia coli [Lewendon 1987]
- dithiothreitol, 0.4 mM, stabilizes during purification; Escherichia coli [Lewendon 1983]
- EDTA stabilizes; Klebsiella pneumoniae [Steinrücken 1984a]
- freezing inactivates, Polybuffer 74, operating range pH 7-4, 1 mM dithioerythritol stabilize; Klebsiella pneumoniae [Steinrücken 1984a]
- glycerol, 50% v/v, stabilizes; Escherichia coli [Lewendon 1987, Lewendon 1983]
- glyphosate-sensitive enzyme is more stable than wild-type enzyme; Klebsiella pneumoniae [Sost 1984]
- prolonged dialysis against 50 mM Tris-HCl buffer, pH 7.5, 0.1 mM DTT, 1 mM benzamidine hydrochloride, 5 mM EDTA, 1 mM PMSF, stable to; Pisum sativum [Mousdale 1987]

Storage:
- -18°C, in Polybuffer 74 from Pharmacia, operating range pH 7-4, 1 mM dithioerythritol, at least 9 months; Klebsiella pneumoniae [Steinrücken 1984a]
- -20°C, 3 months, 15% loss of activity; Zea mays [Forlani 1994]
- -20°C, 40% v/v glycerol, at least 1 year, no loss of activity; Sorghum bicolor [Ream 1988]
- -20°C, 50 mM Tris-HCl, pH 7.5, 50 mM KCl, 0.4 mM dithiothreitol, 50% v/v glycerol, at least 4 months, no loss of activity; Escherichia coli [Lewendon 1983]
- -20°C, 50% glycerol, 10-15% loss of activity per month; Pisum sativum [Mousdale 1984, Mousdale 1987]
- -20°C, in 50% v/v glycerol, enzyme concentration 5 mg/ml, at least 1 year; Escherichia coli [Lewendon 1987]
- -20°C, more than a year; Neurospora crassa [Lambert 1985]
- 0-4°C, 2 months; Klebsiella pneumoniae [Steinrücken 1984a]
- 0°C, 30 d, 25% loss of activity; Zea mays [Forlani 1994]
- 4°C, ammonium sulfate precipitate, 4 months, no loss of activity; Mycobacterium tuberculosis [Oliveira 2003]

Crystal structure:
- enzyme complexed with inhibitor (3R,4S,5R)-5-((S)-1-carboxy-1-phosphono-ethoxy)-4-hydroxy-3-phosphonooxy-cyclohex-1-enecarboxylic acid or with inhibitor (3R,4S,5R)-5-((R)-1-carboxy-1-phosphono-ethoxy)-4-hydroxy-3-phosphonooxy-cyclohex-1-enecarboxylic acid, 100 mg/ml recombinant enzyme in 2.5 M sodium formate with 10 mM inhibitor, hanging drop vapour diffusion method, 19°C, X-ray diffraction at -180°C using the rotation method on single flash-frozen crystals, structure determination and analysis at 1.5 and 1.9 A resolution, respectively; Escherichia coli [Priestman 2005a]
- enzyme in complex with shikimate/glyphosate at 1.5 A resolution; Escherichia coli [Priestman 2005c]
- in presence of 10 mM inhibitor (3R,4S,5R)-5-[(2R)-1,1-difluoro-3-hydroxy-3-oxo-2-phosphonooxy-propan-2-yl]oxy-4-hydroxy-3-phosphonooxy-cyclohexene-1-carboxylic acid (2F-TI, PDB: 2PQ9), 2F-TI-binding induces large conformational change of Glu341 side chain compared to TI-binding, crystals: space group P2(1)2(1)2(1), unit cell parameters: a: 58.2, b: 85.1, c: 87.6, beta: 90°, hanging-drop vapour-diffusion, sodium format conditions, molecular replacement using PDB: 1G6S as model; Escherichia coli [Funke 2007]
- microbatch under oil method, using 100 mM bis-Tris propane pH 7.0, 100 mM potassium bromide, 40% (w/v) PEG 8000; Acinetobacter baumannii [Sutton 2016]
- molecular docking using known structures of EPSPS in complex with (R)-phosphonate analogue of the tetrahedral reaction intermediate; Bacteria [Marques 2007]
- molecular modelling, two similar globular, inside-out alpha-beta-barrel domains connected by a two-stranded hinge, substrates bind at the inter-domain cleft; Pseudomonas stutzeri [Liang 2008]
- mutants P101S and P101L in complex with shikimate 3-phosphate and with or without inhibitor glyphosate, long-range structural change in glyphosate binding site compared to wild-type, Gly96 and Thr97 are shifted towards the glyphosate-binding site, which gets slightly narrowed, crystals: space group: P2(1)2(1)2(1), unit cell parameters: a: 57.6-57.8, b: 85.1-85.6, c: 87.9-88.3, beta: 90°, hanging-drop vapour-diffusion, protein solution (37.5 mg/ml, 5 mM inhibitor and/or 5 mM shikimate 3-phosphate), 19°C, molecular replacement using PDB: 1G6S as model; Escherichia coli [Healy-Fried 2007]
- purified recombinant wild-type and mutant enzymes in complex with the substrates, at 19°C, from 4 M sodium formate in presence of 5 mM 3-phosphoshikimate and 5 mM phosphoenolpyruvate, X-ray diffraction structure determination and analysis at 1.6 A resolution; Escherichia coli [Eschenburg 2003]
- restrained-based, molecular modelling; open conformation model of apoenzyme generated based on coordinates from PDB: 2BJB (MtEPSPS), closed conformation model of enzyme/3-phosphoshikimate/glyphosate complex generated based on PDB: 1G6S; Mycobacterium tuberculosis [Marques 2008]
- semiempirical molecular modelling using, among others, the crystal structure of EPSPS mutant D313A (PDB: 1Q36) as model for assignment of protonation states of all basic amino acids in the active site: in the enzyme-tetrahedral reaction intermediate (TI) complex is residue His385 in a neutral form (with protonated epsilon-N atom) while residues Lys22, Lys340 and Lys411 are protonated, hydrogen bonds occur between Lys22 and the carboxylate oxygen atom of the phosphoenolpyruvate moiety of the TI, Asp313 has only minor effects on TI positioning within the active site but mediates as a base the attack of the TI C4-hydroxyl group on the TI methyl group prior to EPSP formation; Escherichia coli [de Souza 2008]
- sitting drop vapor diffusion method, using 0.2 M MgCl, 0.1 M HEPES (pH 7.5), and 25% (w/v) PEG 3350; Vibrio cholerae serotype O1 [Light 2016]
- sitting drop vapor diffusion method, using either 0.1 M trisodium citrate (pH 4.0) and 0.8 M ammonium sulfate (unliganded-open enzyme form) or 4.3 M NaCl and 0.1 M HEPES (pH 7.5) (unliganded-closed enzyme form) or 0.1 M Bis-Tris (pH 6.5) and 25% (w/v) PEG3350 (in complex with 3-phosphoshikimate and glyphosate) or 0.2 M ammonium sulfate, 0.1 M HEPES (pH 7.5), and 25% (w/v) PEG 3350 (in complex with K+, phosphate and 3-phosphoshikimate); Coxiella burnetii [Light 2016]
- three-dimensional structure modeling of mutations P318R and M425T. Results indicate that the enzyme's lower hemispheres upper surface is possibly another important region for glyphosate resistance; Brucella anthropi [Tian 2011]
- using the hanging drop, vapor-diffusion method in the presence of 5 mM 3-phosphoshikimate; Escherichia coli [Funke 2009]

References:
[Coggins 1987] Coggins, J.R.; Duncan, K.; Anton, I.A.; Boocock, M.R.; Chaudhuri, S.; Lambert, J.M.; Lewendon, A.; Millar, G.; Mousdale, D.M.; Smith, D.D.S. The anatomy of a multifunctional enzyme (1987), Biochem. Soc. Trans., 15, 754-759.
[Lambert 1985] Lambert, J.M.; Boocock, M.R.; Coggins, J.R. The 3-dehydroquinate synthase activity of the pentafunctional arom enzyme complex of Neurospora crassa is Zn2+-dependent (1985), Biochem. J., 226, 817-829.
[Gaertner 1972] Gaertner, F.H. Purification of two multienzyme complexes in the aromatic-tryptophan pathway of Neurospora crassa (1972), Arch. Biochem. Biophys., 151, 277-284.
[Lewendon 1987] Lewendon, A.; Coggins, J.R. 3-Phosphoshikimate 1-carboxyvinyltransferase from Escherichia coli (1987), Methods Enzymol., 142, 342-348.
[Lewendon 1983] Lewendon, A.; Coggins, J.R. Purification of 5-enolpyruvylshikimate 3-phosphate synthase from Escherichia coli (1983), Biochem. J., 213, 187-191.
[Duncan 1984] Duncan, K.; Lewendon, A.; Coggins, J.R. The purification of 5-enolpyruvylshikimate 3-phosphate synthase from an overproducing strain of Escherichia coli (1984), FEBS Lett., 165, 121-127.
[Gruys 1992] Gruys, K.J.; Walker, M.C.; Sikorski, J.A. Substrate synergism and the steady-state kinetic reaction mechanism for EPSP synthase from Escherichia coli (1992), Biochemistry, 31, 5534-5544.
[Huynh 1987] Huynh, Q.K. Reaction of 5-enol-pyruvoylshikimate-3-phosphate synthase with diethyl pyrocarbonate: evidence for an essential histidine residue (1987), Arch. Biochem. Biophys., 258, 233-239.
[Huynh 1992] Huynh, Q.K. Inactivation of 5-enolpyruvylshikimate 3-phosphate synthase by its substrate analogue pyruvate in the presence of sodium cyanoborohydride (1992), Biochem. Biophys. Res. Commun., 185, 317-322.
[Huynh 1991] Huynh, Q.K. 5-Enolpyruvylshikimate-3-phosphate synthase from Escherichia coli--the substrate analogue bromopyruvate inactivates the enzyme by modifying Cys-408 and Lys-411 (1991), Arch. Biochem. Biophys., 284, 407-412.
[Sost 1984] Sost, D.; Chulz, A.; Amrhein, N. Characterizaation of a glyphosphate-insensitive 5-enolpyruvylshikimic acid-3-phosphate synthase (1984), FEBS Lett., 173, 238-242.
[Steinrücken 1984a] Steinrücken, H.C.; Amrhein, N. 5-Enolpyruvylshikimate-3-phosphate synthase of Klebsiella pneumoniae. 1. Purification and properties (1984), Eur. J. Biochem., 143, 341-349.
[Steinrücken 1984b] Steinrücken, H.C.; Amrhein, N. 5-Enolpyruvylshikimate-3-phosphate synthase of Klebsiella pneumoniae 2. Inhibition by glyphosate [N-(phosphonomethyl)glycine] (1984), Eur. J. Biochem., 143, 351-357.
[Powell 1992] Powell, H.A.; Kerby, N.W.; Rowell, P.; Mousdale, D.M.; Coggins, J.R. Purification and properties of a glyphosphat-tolerant 5-enolpyruvylshikimate 3-phosphate synthase from the cyanobacterium Anabaena variabilis (1992), Planta, 188, 484-490.
[Mousdale 1984] Mousdale, D.M.; Coggins, J.R. Purification and properties of 5-enolpyruvylshikimate 3-phosphate synthase from sedlings of Pisum sativum L. (1984), Planta, 160, 78-83.
[Mousdale 1987] Mousdale, D.M.; Coggins, J.R. 3-phosphoshikimate 1-carboxyvinyltransferase from Pisum sativum (1987), Methods Enzymol., 142, 348-354.
[Ream 1988] Ream, J.E.; Steinrücken, H.C.; Porter, C.A.; Sikorski, J.A. Purificatioin and properties of 5-enolpyruvylshikimate-3-phosphate synthase from dark-grown seedlings of Sorghum bicolor (1988), Plant Physiol., 87, 232-238.
[Rubin 1984] Rubin, J.L.; Gaines, C.G.; Jensen, R.A. Glyphosphate inhibition of 5-enolpyruvylshikimate 3-phosphate synthase from suspension-cultured cells of Nicotiana silvestris (1984), Plant Physiol., 75, 839-845.
[Reinbothe 1994] Reinbothe, C.; Ortel, B.; Parthier, B.; Reinbothe, S. Cytosolic and plastid forms of 5-enolpyruvylshikimate-3-phosphate synthase in Euglena gracilis are differentially expressed during light-induced chloroplast development (1994), Mol. Gen. Genet., 245, 616-622.
[Forlani 1994] Forlani, G.; Parisi, B.; Nielsen, E. 5-enol-Pyruvyl-shikimate-3-phosphate synthase from Zea Mays cultured cells. Purification and properties (1994), Plant Physiol., 105, 1107-1114.
[Majumder 1995] Majumder, K.; Selvapandiyan, A.; Fattah, F.A.; Arora, N.; Ahmad, S.; Bhatnagar, R.K. 5-Enolpyruvylshikimate-3-phosphate synthase of Bacillus subtilis is an allosteric enzyme. Analysis of Arg24 -> Asp, Pro105 -> Ser and His385 -> Lys mutations suggests a hidden phosphoenolpyruvate-binding site (1995), Eur. J. Biochem., 229, 99-106.
[Shuttleworth 1996] Shuttleworth, W.A.; Evans, J.N.S. The H385N mutant of 5-enolpyruvylshikimate-3-phosphate synthase: kinetics, fluorescence, and nuclear magnetic resonance studies (1996), Arch. Biochem. Biophys., 334, 37-42.
[Forlani 2001] Forlani, G.; Campani, A. A dimeric 5-enol-pyruvyl-shikimate-3-phosphate synthase from the cyanobacterium Spirulina platensis (2001), New Phytol., 151, 443-450.
[Oliveira 2003] Oliveira, J.S.; Mendes, M.A.; Palma, M.S.; Basso, L.A.; Santos, D.S. One-step purification of 5-enolpyruvylshikimate-3-phosphate synthase enzyme from Mycobacterium tuberculosis (2003), Protein Expr. Purif., 28, 287-292.
[Priestman 2005a] Priestman, M.A.; Healy, M.L.; Becker, A.; Alberg, D.G.; Bartlett, P.A.; Lushington, G.H.; Schonbrunn, E. Interaction of phosphonate analogues of the tetrahedral reaction intermediate with 5-enolpyruvylshikimate-3-phosphate synthase in atomic detail (2005), Biochemistry, 44, 3241-3248.
[He 2003] He, M.; Nie, Y.F.; Xu, P. A T42M substitution in bacterial 5-enolpyruvylshikimate-3-phosphate synthase (EPSPS) generates enzymes with increased resistance to glyphosate (2003), Biosci. Biotechnol. Biochem., 67, 1405-1409.
[Priestman 2005b] Priestman, M.A.; Funke, T.; Singh, I.M.; Crupper, S.S.; Schonbrunn, E. 5-Enolpyruvylshikimate-3-phosphate synthase from Staphylococcus aureus is insensitive to glyphosate (2005), FEBS Lett., 579, 728-732.
[Eschenburg 2003] Eschenburg, S.; Kabsch, W.; Healy, M.L.; Schonbrunn, E. A new view of the mechanisms of UDP-N-acetylglucosamine enolpyruvyl transferase (MurA) and 5-enolpyruvylshikimate-3-phosphate synthase (AroA) derived from X-ray structures of their tetrahedral reaction intermediate states (2003), J. Biol. Chem., 278, 49215-49222.
[Gong 2006] Gong, Y.; Liao, Z.; Chen, M.; Guo, B.; Jin, H.; Sun, X.; Tang, K. Characterization of 5-enolpyruvylshikimate 3-phosphate synthase gene from Camptotheca acuminata (2006), Biol. Plant., 50, 542-550.
[Priestman 2005c] Priestman, M.A.; Healy, M.L.; Funke, T.; Becker, A.; Schoenbrunn, E. Molecular basis for the glyphosate-insensitivity of the reaction of 5-enolpyruvylshikimate 3-phosphate synthase with shikimate (2005), FEBS Lett., 579, 5773-5780.
[Yi 2007] Yi, Y.; Qiao, D.; Bai, L.; Xu, H.; Li, Y.; Wang, X.; Cao, Y. Cloning, expression, and functional characterization of the Dunaliella salina 5-enolpyruvylshikimate-3-phosphate synthase gene in Escherichia coli (2007), J. Microbiol., 45, 153-157.
[Vaithanomsat 2007a] Vaithanomsat, P.; Brown, K.A. Isolation and mutation of recombinant EPSP synthase from pathogenic bacteria Pseudomonas aeruginosa (2007), Proc. Biochem., 42, 592-598.
[Dun 2007] Dun, B.Q.; Wang, X.J.; Lu, W.; Zhao, Z.L.; Hou, S.N.; Zhang, B.M.; Li, G.Y.; Evans, T.C.; Xu, M.Q.; Lin, M. Reconstitution of glyphosate resistance from a split 5-enolpyruvyl shikimate 3-phosphate synthase gene in Escherichia coli and transgenic tobacco (2007), Appl. Environ. Microbiol., 73, 7997-8000.
[Funke 2007] Funke, T.; Healy-Fried, M.L.; Han, H.; Alberg, D.G.; Bartlett, P.A.; Schoenbrunn, E. Differential inhibition of class I and class II 5-enolpyruvylshikimate 3-phosphate synthases by tetrahedral reaction intermediate analogues (2007), Biochemistry, 46, 13344-13351.
[Marques 2008] Marques, M.R.; Vaso, A.; Neto, J.R.; Fossey, M.A.; Oliveira, J.S.; Basso, L.A.; dos Santos, D.S.; de Azevedo Junior, W.F.; Palma, M.S. Dynamics of glyphosate-induced conformational changes of Mycobacterium tuberculosis 5-enolpyruvylshikimate-3-phosphate synthase (EC 2.5.1.19) determined by hydrogen-deuterium exchange and electrospray mass spectrometry (2008), Biochemistry, 47, 7509-7522.
[Haghani 2008] Haghani, K.; Salmanian, A.H.; Ranjbar, B.; Zakikhan-Alang, K.; Khajeh, K. Comparative studies of wild type Escherichia coli 5-enolpyruvylshikimate 3-phosphate synthase with three glyphosate-insensitive mutated forms: activity, stability and structural characterization (2008), Biochim. Biophys. Acta, 1784, 1167-1175.
[de Souza 2008] de Souza, A.X.; SantAnna, C.M. 5-Enolpyruvylshikimate-3-phosphate synthase: determination of the protonation state of active site residues by the semiempirical method (2008), Bioorg. Chem., 36, 113-120.
[Liang 2008] Liang, A.; Sha, J.; Lu, W.; Chen, M.; Li, L.; Jin, D.; Yan, Y.; Wang, J.; Ping, S.; Zhang, W.; Wang, Y.; Lin, M. A single residue mutation of 5-enoylpyruvylshikimate 3-phosphate synthase in Pseudomonas stutzeri enhances resistance to the herbicide glyphosate (2008), Biotechnol. Lett., 30, 1397-1401.
[Marques 2007] Marques, M.R.; Pereira, J.H.; Oliveira, J.S.; Basso, L.A.; de Azevedo, W.F.; Santos, D.S.; Palma, M.S. The inhibition of 5-enolpyruvylshikimate 3-phosphate synthase as a model for development of novel antimicrobials (2007), Curr. Drug Targets, 8, 445-457.
[Healy-Fried 2007] Healy-Fried, M.L.; Funke, T.; Priestman, M.A.; Han, H.; Schoenbrunn, E. Structural basis of glyphosate tolerance resulting from mutations of Pro101 in Escherichia coli 5-enolpyruvylshikimate 3-phosphate synthase (2007), J. Biol. Chem., 282, 32949-32955.
[Vaithanomsat 2007b] Vaithanomsat, P.; Brown, K.A. Isolation and mutation of recombinant EPSP synthase from pathogenic bacteria Pseudomonas aeruginosa (2007), Process Biochem., 42, 592-598.
[Berti 2009] Berti, P.J.; Chindemi, P. Catalytic residues and an electrostatic sandwich that promote enolpyruvyl shikimate 3-phosphate synthase (AroA) catalysis (2009), Biochemistry, 48, 3699-3707.
[Funke 2009] Funke, T.; Yang, Y.; Han, H.; Healy-Fried, M.; Olesen, S.; Becker, A.; Schoenbrunn, E. Structural basis of glyphosate resistance resulting from the double mutation Thr97 Ile and Pro101 Ser in 5-enolpyruvylshikimate-3-phosphate synthase from Escherichia coli (2009), J. Biol. Chem., 284, 9854-9860.
[Li 2009] Li, L.; Lu, W.; Han, Y.; Ping, S.; Zhang, W.; Chen, M.; Zhao, Z.; Yan, Y.; Jiang, Y.; Lin, M. A novel RPMXR motif among class II 5-enolpyruvylshikimate-3-phosphate synthases is required for enzymatic activity and glyphosate resistance (2009), J. Biotechnol., 144, 330-336.
[Tian 2011] Tian, Y.S.; Xu, J.; Xiong, A.S.; Zhao, W.; Fu, X.Y.; Peng, R.H.; Yao, Q.H. Improvement of glyphosate resistance through concurrent mutations in three amino acids of the Ochrobactrum 5-enopyruvylshikimate-3-phosphate synthase (2011), Appl. Environ. Microbiol., 77, 8409-8414.
[Tian 2012a] Tian, Y.S.; Xu, J.; Xiong, A.S.; Zhao, W.; Gao, F.; Fu, X.Y.; Peng, R.H.; Yao, Q.H. Functional characterization of Class II 5-enopyruvylshikimate-3-phosphate synthase from Halothermothrix orenii H168 in Escherichia coli and transgenic Arabidopsis (2012), Appl. Microbiol. Biotechnol., 93, 241-250.
[Zhou 2012] Zhou, C.; Tian, Y.; Xu, Z.; Zhao, W.; Chen, C.; Bao, W.; Bian, L.; Cai, R.; Wu, A. Identification of a new gene encoding 5-enolpyruvylshikimate-3-phosphate synthase using genomic library construction strategy (2012), Mol. Biol. Rep., 39, 10939-47.
[Peng 2012] Peng, R.H.; Tian, Y.S.; Xiong, A.S.; Zhao, W.; Fu, X.Y.; Han, H.J.; Chen, C.; Jin, X.F.; Yao, Q.H. A novel 5-enolpyruvylshikimate-3-phosphate synthase from Rahnella aquatilis with significantly reduced glyphosate sensitivity (2012), PLoS ONE, 7, e39579.
[Tian 2012b] Tian, Y.; Xu, J.; Han, J.; Zhao, W.; Fu, X.; Peng, R.; Yao, Q. Complementary screening, identification and application of a novel class II 5-enopyruvylshikimate-3-phosphate synthase from Bacillus cereus (2012), World J. Microbiol. Biotechnol., 29, 549-557.
[Sutton 2016] Sutton, K.A.; Breen, J.; Russo, T.A.; Schultz, L.W.; Umland, T.C. Crystal structure of 5-enolpyruvylshikimate-3-phosphate (EPSP) synthase from the ESKAPE pathogen Acinetobacter baumannii (2016), Acta Crystallogr. Sect. F, 72, 179-187.
[Zhang 2014] Zhang, Y.; Yi, L.; Lin, Y.; Zhang, L.; Shao, Z.; Liu, Z. Characterization and site-directed mutagenesis of a novel class II 5-enopyruvylshikimate-3-phosphate (EPSP) synthase from the deep-sea bacterium Alcanivorax sp. L27 (2014), Enzyme Microb. Technol., 63, 64-70.
[Yi 2015] Yi, S.; Wu, G.; Lin, Y.; Hu, N.; Liu, Z. Characterization of a new type of glyphosate-tolerant 5-enolpyruvyl shikimate-3-phosphate synthase from Isoptericola variabilis (2015), J. Mol. Catal. B, 111, 1-8.
[Forlani 2015] Forlani, G.; Bertazzini, M.; Barillaro, D.; Rippka, R. Divergent properties and phylogeny of cyanobacterial 5-enol-pyruvyl-shikimate-3-phosphate synthases: evidence for horizontal gene transfer in the Nostocales (2015), New Phytol., 205, 160-171.
[Yi 2016] Yi, S.Y.; Cui, Y.; Zhao, Y.; Liu, Z.D.; Lin, Y.J.; Zhou, F. A novel naturally occurring class I 5-enolpyruvylshikimate-3-phosphate synthase from Janibacter sp. confers high glyphosate tolerance to rice (2016), Sci. Rep., 6, 19104.
[Wang 2014] Wang, L.; Peng, R.; Tian, Y.; Han, J.; Zhao, W.; Wang, B.; Liu, M.; Yao, Q. Characterization of a class II 5-enopyruvylshikimate-3-phosphate synthase with high tolerance to glyphosate from Sinorhizobium fredii (2014), World J. Microbiol. Biotechnol., 30, 2967-2973.
[Light 2016] Light, S.H.; Krishna, S.N.; Minasov, G.; Anderson, W.F. An unusual cation-binding site and distinct domain-domain interactions distinguish class II enolpyruvylshikimate-3-phosphate synthases (2016), Biochemistry, 55, 1239-1245 .
[Liu 2018a] Liu, F.; Cao, Y. Expression of the 5-enoylpyruvylshikimate-3-phosphate synthase domain from the Acremonium sp. aroM complex enhances resistance to glyphosate (2018), Biotechnol. Lett., 40, 855-864 .
[Yu 2019] Yu, J.; Zhang, Y.; Ning, S.; Ye, Q.; Tan, H.; Chen, R.; Bu, Q.; Zhang, R.; Gong, P.; Ma, X.; Zhang, L.; Wei, D. Molecular cloning and metabolomic characterization of the 5-enolpyruvylshikimate-3-phosphate synthase gene from Baphicacanthus cusia (2019), BMC Plant Biol., 19, 485 .
[Wang 2019] Wang, L.; Peng, R.; Tian, Y.; Gao, J.; Wang, B.; Yao, Q. A thermostable 5-enolpyruvylshikimate-3-phosphate synthase from Thermotoga maritima enhances glyphosate tolerance in Escherichia coli and transgenic Arabidopsis (2019), Extremophiles, 23, 659-667 .
[Xie 2018] Xie, M.; Muchero, W.; Bryan, A.C.; Yee, K.; Guo, H.B.; Zhang, J.; Tschaplinski, T.J.; Singan, V.R.; Lindquist, E.; Payyavula, R.S.; Barros-Rios, J.; Dixon, R.; Engle, N.; Sykes, R.W.; Davis, M.; Jawdy, S.S.; Gunter, L.E.; Thompson, O.; DiFazio, S.P.; Evans, L.M.; Winkeler, K.; Collins, C.; Schmutz, J.; Guo, H. A 5-enolpyruvylshikimate 3-phosphate synthase functions as a transcriptional repressor in Populus (2018), Plant Cell, 30, 1645-1660 .
[Yi 2018] Yi, D.; Ma, L.; Lin, M.; Li, C. Development of glyphosate-resistant alfalfa (Medicago sativa L.) upon transformation with the GR79Ms gene encoding 5-enolpyruvylshikimate-3-phosphate synthase (2018), Planta, 248, 211-219 .